L-glucose degradation (MetaCyc pathway; reactions matched in BKMS-react)

-  (EC 1.1.1): L-glucopyranose + NAD+ = L-glucono-1,5-lactone + NADH + H+
   note: natural substrates
   ids: MetaCyc RXN-13771
-  (EC 1.1.1): D-idonate + NADP+ = 5-dehydro-L-gluconate + NADPH + H+
   note: natural substrates
   ids: MetaCyc RXN-13774
-  (EC 4.2.1): D-idonate = 2-dehydro-3-deoxy-D-galactonate + H2O
   note: natural substrates
   ids: MetaCyc RXN-13775
- gluconolactonase (EC 3.1.1.17) [Homo sapiens RGN; Mus musculus Rgn]; no enzyme assigned: L-glucono-1,5-lactone + H2O = L-gluconate
   note: natural substrates
   ids: MetaCyc RXN-13772; BRENDA BS382124
- 2-dehydro-3-deoxyglucono/galactono-kinase (EC 2.7.1.178); 2-dehydro-3-deoxygalactonokinase (EC 2.7.1.58) [Escherichia coli K-12 dgoK]: ATP + 2-dehydro-3-deoxy-D-galactonate = ADP + 2-dehydro-3-deoxy-6-phospho-D-galactonate
   note: natural substrates
   ids: KEGG R03387; MetaCyc DEHYDDEOXGALACTKIN-RXN; BRENDA BR47788
-  (EC 1.1.1): L-gluconate + NAD+ = 5-dehydro-L-gluconate + NADH + H+
   note: natural substrates
   ids: MetaCyc RXN-13773
- 2-dehydro-3-deoxy-phosphogluconate aldolase (EC 4.1.2.14) [Escherichia coli K-12 eda; Bacillus subtilis subsp. subtilis str. 168 kdgA]; 2-dehydro-3-deoxy-6-phosphogalactonate aldolase (EC 4.1.2.21) [Escherichia coli K-12 dgoA]; 2-dehydro-3-deoxy-phosphogluconate/2-dehydro-3-deoxy-6-phosphogalactonate aldolase (EC 4.1.2.55): 2-dehydro-3-deoxy-6-phospho-D-galactonate = pyruvate + D-glyceraldehyde 3-phosphate
   note: natural substrates
   ids: KEGG R01064; MetaCyc DEHYDDEOXPHOSGALACT-ALDOL-RXN; BRENDA BR353
Gene names in square brackets are Swiss-Prot proteins with that EC number.